A KEGG ortholog group

## Pathways
Two-component system (map02020)

This ortholog is main hemagglutinin component.
KEGG ortholog K16624
Symbol: ha-33
